NRG1-IKZF4 complex

Organism: Homo sapiens

Subunits
Zinc finger protein Eos (IKZF4, UniProt Q9H2S9). DNA-binding protein that binds to the 5'GGGAATRCC-3' Ikaros-binding sequence. Transcriptional repressor. Interacts with SPI1 and MITF to repress transcription of the CTSK and ACP5 promoters via recruitment of corepressors SIN3A and CTBP2. May be involved in the development of central and peripheral nervous systems. Essential for the inhibitory function of regulatory T-cells (Treg). Mediates FOXP3-mediated gene silencing in regulatory T-cells (Treg) via recruitment of corepressor CTBP1 (By similarity).
Pro-neuregulin-1, membrane-bound isoform (NRG1, UniProt Q02297). Direct ligand for ERBB3 and ERBB4 tyrosine kinase receptors. Concomitantly recruits ERBB1 and ERBB2 coreceptors, resulting in ligand-stimulated tyrosine phosphorylation and activation of the ERBB receptors. The multiple isoforms perform diverse functions such as inducing growth and differentiation of epithelial, glial, neuronal, and skeletal muscle cells; inducing expression of acetylcholine receptor in synaptic vesicles during the formation of the neuromuscular junction; stimulating lobuloalveolar budding and milk production in the mammary gland and inducing differentiation of mammary tumor cells; stimulating Schwann cell proliferation; implication in the development of the myocardium such as trabeculation of the developing heart. Isoform 10 may play a role in motor and sensory neuron development.